palatinose alpha-1,6-glucohydrolase
KEGG reaction R13126

[Equation]
Palatinose + H2O <=> alpha-D-Glucose + D-Fructose

[Compounds]
  H2O (C00001, H2O)
  D-Fructose (C00095, C6H12O6)
  alpha-D-Glucose (C00267, C6H12O6)
  Palatinose (C01742, C12H22O11)

[Enzymes]
  palatinase (EC 3.2.1.219)

[Cross-references]
  RHEA: 68811
